Transport systems of one family in the Transporter Classification Database (P-P-bond-hydrolysis-driven transporters).

The C-terminal tail-anchored (TA) membrane protein biogenesis/insertion complex, Get1/Get2/Get3 (Stefer et al., 2011; Kubota et al. 2012; Wang et al. 2014). The ATPase (Get3) is homologous to ArsA of the arsenite exporters (Castillo and Saier, 2010). Get1 and Get2 but not Get3 are required for mitochondrial autophagy, either because of a requirement for Get1/2-dependent TA protein(s), or because the Get1/2 complex itself acts specifically in mitophagy (Onishi et al. 2018). Get3 serves as a chaparone protein, feeding into Get1/Get2 (McDowell et al. 2020). There appear to be distinctive pathways of mammalian mitophagy (Xu et al. 2020). The Get1/2 insertase forms a channel to mediate the insertion of tail-anchored proteins into the ER (Heo et al. 2023). Alterations of lipid-mediated mitophagy result in aging-dependent sensorimotor defects (Oleinik et al. 2023).
Example: Get1/Get2/Get3 of Saccharomyces cerevisiae Get1 (P53192) Get2 (P40056) Get3 (Q12154) [Yeast]
Substrates: protein polypeptide chain
Proteins: GET1 (P53192) - Golgi to ER traffic protein 1 - Saccharomyces cerevisiae (strain ATCC 204508 / S288c) (Baker's yeast) - 3 TMS - Endoplasmic reticulum membrane / Multi-pass membrane protein; GET2 (P40056) - Golgi to ER traffic protein 2 - Saccharomyces cerevisiae (strain ATCC 204508 / S288c) (Baker's yeast) - 3 TMS - Endoplasmic reticulum membrane / Multi-pass membrane protein; GET3 (Q12154) - ATPase GET3 - Saccharomyces cerevisiae (strain ATCC 204508 / S288c) (Baker's yeast) - Cytoplasm; SGT2 (Q12118) - Small glutamine-rich tetratricopeptide repeat-containing protein 2 - Saccharomyces cerevisiae (strain ATCC 204508 / S288c) (Baker's yeast) - Cytoplasm; GET4 (Q12125) - Golgi to ER traffic protein 4 - Saccharomyces cerevisiae (strain ATCC 204508 / S288c) (Baker's yeast) - Cytoplasm; MDY2 (Q12285) - Ubiquitin-like protein MDY2 - Saccharomyces cerevisiae (strain ATCC 204508 / S288c) (Baker's yeast) - Cytoplasm
Structures: 2WOJ, 3A36, 3A37, 3H84, 3IDQ, 3SJD, 3ZS9, 3B2E, 3SJA, 3SJB, 3SJC, 3VLC, 3ZS8, 4PWX, 4XTR, 4XVU, 4XWO, 5BW8, 5BWK, 2LXB, 2LXC, 3ZDM, 4ASV, 4ASW, 5LYN, 5LYP, 2WPV, 3LKU, 2LNZ, 2LXA, 3VEJ, 4A20, 4GOC
PMIDs: 8923743, 9169867, 17322287, 11805837, 12680698, 14562095, 14562106, 16269340, 16816426, 16260785, 18724936, 19675567, 19706470, 9169869, 11907266, 15909163, 19756047, 9169868, 10929718, 12586695, 12748633, 12615994, 17330950, 17563356, 18407956

Name of this entry: The C-terminal Tail-Anchored Membrane Protein Biogenesis/ Insertion Complex (TAMP-B) Family (TC 3.A.21).